9-(Dimethylallyl)-5,10-dihydrophenazine-1-carboxylate
KEGG compound C20982
Also called: 9-Prenyl-5,10-dihydrophenazine-1-carboxylate; Dihydroendophenazine A

Properties
* Formula: C18H18N2O2
* Exact mass: 294.1368
* Mol weight: 294.35

Reactions
* Dimethylallyl diphosphate + 5,10-Dihydrophenazine-1-carboxylate <=> Diphosphate + 9-(Dimethylallyl)-5,10-dihydrophenazine-1-carboxylate (R10966, EC 2.5.1.121)

Pathways
* Phenazine biosynthesis (map00405)
* Biosynthesis of secondary metabolites (map01110)

Cross-references
* PubChem: 254741441
